Equation: demethylphylloquinone + NADPH + H(+) = demethylphylloquinol + NADP(+)
Left side:
- demethylphylloquinone [2-phytyl-1,4-naphthoquinone]: CHEBI:31087; formula C30H44O2, charge 0; SMILES C/C(=C\CC1=CC(=O)c2ccccc2C1=O)CCC[C@H](C)CCC[C@H](C)CCCC(C)C
- NADPH [NADPH(4−)]: CHEBI:57783; formula C21H26N7O17P3, charge -4; SMILES NC(=O)C1=CN([C@@H]2O[C@H](COP(=O)([O-])OP(=O)([O-])OC[C@H]3O[C@@H](n4cnc5c(N)ncnc54)[C@H](OP(=O)([O-])[O-])[C@@H]3O)[C@@H](O)[C@H]2O)C=CC1
- H(+) [hydron]: CHEBI:15378; formula H, charge 1; SMILES [H+]
Right side:
- demethylphylloquinol [2-phytyl-1,4-dihydroxynaphthalene]: CHEBI:87844; formula C30H46O2, charge 0; SMILES C/C(=C\Cc1cc(O)c2ccccc2c1O)CCC[C@H](C)CCC[C@H](C)CCCC(C)C
- NADP(+) [NADP(3−)]: CHEBI:58349; formula C21H25N7O17P3, charge -3; SMILES NC(=O)c1ccc[n+]([C@@H]2O[C@H](COP(=O)([O-])OP(=O)([O-])OC[C@H]3O[C@@H](n4cnc5c(N)ncnc54)[C@H](OP(=O)([O-])[O-])[C@@H]3O)[C@@H](O)[C@H]2O)c1
Reaction SMILES (left to right): C/C(=C\CC1=CC(=O)C2=C(/C=C\C=C/2)C1=O)CCC[C@H](C)CCC[C@H](C)CCCC(C)C.NC(=O)C1=CN([C@@H]2O[C@H](COP(=O)([O-])OP(=O)([O-])OC[C@H]3O[C@@H](N4C=NC5=C4N=CN=C5N)[C@H](OP(=O)([O-])[O-])[C@@H]3O)[C@@H](O)[C@H]2O)C=CC1.[H+]>>C/C(=C\CC1=C(O)C2=C(/C=C\C=C/2)C(O)=C1)CCC[C@H](C)CCC[C@H](C)CCCC(C)C.NC(=O)C1=CC=C[N+]([C@@H]2O[C@H](COP(=O)([O-])OP(=O)([O-])OC[C@H]3O[C@@H](N4C=NC5=C4N=CN=C5N)[C@H](OP(=O)([O-])[O-])[C@@H]3O)[C@@H](O)[C@H]2O)=C1
Status: approved, chemically balanced.

Enzymes curated in Swiss-Prot (2 proteins, 2 organisms):
- Arabidopsis thaliana (Mouse-ear cress): NDC1 (Q8GXR9; experimental; PMID:21844348, PMID:26023160)
- Synechocystis sp. (strain ATCC 27184 / PCC 6803 / Kazusa): ndbB (P73735; experimental; PMID:26023160)

Literature: PMID:26023160, PMID:21844348

Enzyme classification: EC 1.6.5.12, demethylphylloquinone reductase
Cross-references: MetaCyc RXN-17007; KEGG R11061
Rhea entry RHEA:47744.
